# 2.8.2
Organism: Homo sapiens
Source: Almen2009, classes

Members (12):
CHST12, CHST15, CHST3, HS3ST2, HS3ST3A1, HS3ST3B1, HS3ST4, HS3ST6, NDST1, NDST2, NDST3, NDST4